Automatic matches of the figure's words to Homo sapiens gene names (unchecked): NFKB1, NFKB2, REL, RELA, RELB, CXCL1, CXCL2, CXCL10, CXCL9, CXCL6, CXCL11, CXCL5, CXCL14, CXCL3, CXCL8, PF4, PPBP, CXCL12, CXCL13, TNFRSF10B

Caption: Immuno-modulatory mechanisms of Lf. Lf triggers differentiation, maturation and activation of immune cells through NF-ĸB pathway, leading to enhanced activity of immune cell; NK and PMN cells.
Paper: Lactoferrin, a multi-functional glycoprotein: Active therapeutic, drug nanocarrier & targeting ligand. Ahmed O. Elzoghby, et al. Biomaterials. 2020 Dec;263:120355-120355. PMC7480805, F8
Pathway figure: Immuno-modulatory mechanisms of Lf
